MNXR205811: reaction in the MetaNetX namespace

Reaction: H(+) (MNXM1) [side 1] + ADP (MNXM40333) [side 1] + Ibuprofen acyl glucuronide (MNXM744753) [side 1] + phosphate (MNXM9) [side 1] = ATP (MNXM3) [side 1] + Ibuprofen acyl glucuronide (MNXM744753) [side 2] + H2O (WATER) [side 1]
Mass and charge balanced. Transport between compartments.
Compounds:
- H(+) (MNXM1; mnx:PROTON), H, charge 1, SMILES [H+]
- ADP (MNXM40333; chebi:456216), C10H12N5O10P2, charge -3, SMILES NC1=NC=NC2=C1N=CN2[C@@H]1O[C@H](COP(=O)([O-])OP(=O)([O-])[O-])[C@@H](O)[C@H]1O
- Ibuprofen acyl glucuronide (MNXM744753; biggM:ibupgluc), C19H26O8, charge 0, SMILES CC(C)CC1=CC=C(C(C)C(=O)OC2OC(C(=O)O)C(O)C(O)C2O)C=C1
- phosphate (MNXM9; chebi:43474), HO4P, charge -2, SMILES [H]OP(=O)([O-])[O-]
- ATP (MNXM3; chebi:30616), C10H12N5O13P3, charge -4, SMILES NC1=NC=NC2=C1N=CN2[C@@H]1O[C@H](COP(=O)([O-])OP(=O)([O-])OP(=O)([O-])[O-])[C@@H](O)[C@H]1O
- H2O (WATER; mnx:WATER), H2O, charge 0, SMILES [H]O[H]

The same reaction in each source database:
- VMH IBUPGLUCabc: Water [cytosol] + ATP [cytosol] + ibuprofen acyl glucuronide [extracellular] => h [cytosol] + ADP [cytosol] + hydrogenphosphate [cytosol] + ibuprofen acyl glucuronide [cytosol]
